A mathematical model

Component P
  values: P = 3 picomolar
  d(P)/dtime = k1_ * Ca + k2_ * Ci + D - (k1 * Ra * P + k2 * Ri * P + kcl * P)
Component Ra
  values: Ra = 16.9 picomolar
  d(Ra)/dtime = k1_ * Ca + k3 * Ri - (k1 * Ra * P + k3_ * Ra)
Component Ri
  values: Ri = 1.7 picomolar
  d(Ri)/dtime = k2_ * Ci + k3_ * Ra - (k2 * Ri * P + k3 * Ri)
Component Ca
  values: Ca = 0.0004 picomolar
  d(Ca)/dtime = k1 * Ra * P + k4 * Ci - (k1_ * Ca + k4_ * Ca)
Component Ci
  values: Ci = 0.05 picomolar
  d(Ci)/dtime = k2 * Ri * P + k4_ * Ca - (k2_ * Ci + k4 * Ci)
Component rho
  rho = (Ra + Ca) / (Ra + Ca + Ri + Ci)
Component model_parameters
  values: k1 = 1e-06 second order rate constant, k1_ = 0.001 first order rate constant, k2 = 1e-07 second order rate constant, k2_ = 0.001 first order rate constant, k3 = 0.001 first order rate constant, k3_ = 0.0001 first order rate constant, k4 = 0.002 first order rate constant, k4_ = 0.4 first order rate constant, kcl = 0.005 first order rate constant, De = 0 flux, Dd = 0.015 flux
  D = De + Dd

This is Response to continuous and pulsatile PTH dosing: a mathematical model for parathyroid hormone receptor kinetics (CellML model, repository ModelEngineering/ExplorerSB).

Publication: PMID 15921971

This CellML version of the model has been checked in COR and OpenCell. The units have been checked and are correct and are consistent. The model runs in COR and Opencell to it recreate the published results. This model recreates continuous PTH dosing model using low doses.
ABSTRACT: In this paper, we propose a mathematical model for parathyroid hormone receptor (PTH1R) kinetics, focusing on the receptor's response to PTH dosing to discern bone formation responses from bone resorption. The PTH1R is a major target for new osteoporosis treatments, as pulsatile PTH dosing has been shown to induce net bone formation in both animals and humans, and PTH(1-34) was recently FDA approved for the treatment of post-menopausal osteoporosis. PTH has also been shown to cause net bone loss when given continuously, so that the net action of PTH on bone is dependent on the dosing pattern. We have developed a simplified two-state receptor kinetics model for the PTH1R, based on the concepts of Segel et al., to distinguish the activity of active and inactive receptor and receptor-ligand complexes. The goal is to develop a plausible model of the minimal essential biological relationships necessary for understanding the responses to PTH dosing. A two-state model is able to effectively discriminate between continuous and pulsatile PTH dosing using the active species as surrogates for the downstream anabolic response. For continuous PTH dosing, the model predicts a desensitized system dominated by the inactive receptor and complex, consistent with downstream net bone loss that has been demonstrated experimentally. Using pulsatile PTH dosing, the model system predicts a highly sensitized state dominated by the active receptor and complex, corresponding to net bone formation. These results are consistent with the hypothesis that the kinetics of the receptor plays a critical role in the downstream effects of PTH dosing. Moreover, these results indicate that within a range of biologically relevant PTH doses, the two-state model is able to capture the differential behavior of the system for both continuous and pulsatile PTH dosing. The development of such a model provides a rational basis for developing more biologically extensive models that may support the design of optimal dosing strategies for PTH-based anti-osteoporosis treatments. Moreover, this model provides a unique starting point from which to design experiments investigating PTH receptor biology.
The original paper reference is cited below:
Response to continuous and pulsatile PTH dosing: a mathematical model for parathyroid hormone receptor kinetics, Laura K. Potter, Larry D. Greller, Carolyn R. Cho, Mark E. Nuttall, George B. Stroup, Larry J. Suva, and Frank L. Tobin, 2005, Bone, 37, 159-169. PubMed ID: 15921971